Salivary and Intestinal Complement System Inhibitors in the Midgut Protection of Triatomines and Mosquitoes
The Role of Salivary and Intestinal Complement System Inhibitors in the Midgut Protection of Triatomines and Mosquitoes. Veruska Cavalcanti Barros, et al. PLoS One. 2009;4(6):e6047. PMC2698215, F4

The classic pathway is initiated by the binding of C1q, C1r and C1s (the C1 complex) to antibodies linked to the activation surface. The proteolytic activity of C1r is automatically activated by interaction with C1q. C1r then cleaves and activates C1s, which is another serine protease. C1s acts specifically on C2 and C4 activating them. Once cleaved, the fragment C4b is capable to bind covalently to the activation surface creating a binding site to C2a. The active serine protease C2a, in the C4b-C2a complex, acts on C3 producing C3b molecules which are also capable to bind covalently to the activation surface nearby its site of activation. The complex C4b-C2a-C3b acts as a C3 convertase as well as a C5 convertase generating the MAC. For activation of the alternative pathway, a small fraction of C3 present in the extracelular fluids slowly undergoes spontaneous reaction with H2O molecules generating C3-H2O. These molecules can interact with the protein B generating the B-C3-H2O complex which is a substrate for D, a plasmatic serine protease. The Bb-C3-H2O complex acts on C3 cleaving it to C3b and C3a. Most of the C3b molecules generated will combine with H2O or other self molecules becoming inactive. On the other hand, if a C3b molecule is generated near an adequate surface such as a bacterium, it will covalently bind to it creating a binding site for factor B. The C3b-B complex is activated by the protease D generating C3b-Bb, an efficient protease capable to activate other C3 molecules. The complex C3b-Bb-C3b is an efficient C3 convertase as well as a C5 convertase generating the MAC. To simplify, the lectin pathway as well as the normal regulatory proteins were omitted.

Possible Mus musculus genes, matched automatically to the figure's text: ba, C4a, C2
